# AXDND1
Organism: Homo sapiens
Identifier: Q5T1B0
Protein name: Axonemal dynein light chain domain-containing protein 1

Regulation collected from pathway and interaction resources:
- E2F4 (Transcription factor E2F4) regulates transcription of AXDND1 [HTRIdb; PMID 17531812]

Intercellular roles and location: intracellular